Kinetic measurements of one enzymatic reaction
Homo sapiens: carboxylesterase (EC 3.1.1.1), CES2 (O00748). Source: Hydrolytic metabolism of pyrethroids by human and other mammalian carboxylesterases (PMID 16387282).
  - forward direction; tissue liver; rate law Michaelis-Menten; recombinant; pH 7.4, 37 °C; Km(1-R,S-cis-Permethrin) 7.57e-06 ± 2.23e-06 M, kcat/Km(1-R,S-cis-Permethrin) 116.7 M^-1 s^-1, concentration(1-R,S-cis-Permethrin) 5e-06 to 0.0001 M, kcat 0.0008333 ± 5e-05 s^-1, concentration(unknown compound) 0.004 to 0.1 mg/ml
Homo sapiens: carboxylesterase (EC 3.1.1.1), CES1 (P23141). Source: Hydrolytic metabolism of pyrethroids by human and other mammalian carboxylesterases (PMID 16387282).
  - forward direction; tissue liver; rate law Michaelis-Menten; recombinant; pH 7.4, 37 °C; concentration(1-R,S-cis-Permethrin) 5e-06 to 0.0001 M, concentration(unknown compound) 0.004 to 0.1 mg/ml, Km(1-R,S-cis-Permethrin) 9.8e-06 ± 1.027e-05 M, kcat/Km(1-R,S-cis-Permethrin) 283.3 M^-1 s^-1, kcat 0.002833 ± 0.0006667 s^-1
Oryctolagus cuniculus: carboxylesterase (EC 3.1.1.1).
  - forward direction; rate law Michaelis-Menten; recombinant; pH 7.4, 37 °C; kcat 0.01583 ± 0.0025 s^-1, concentration(unknown compound) 0.004 to 0.1 mg/ml, concentration(1-R,S-cis-Permethrin) 5e-06 to 0.0001 M, Km(1-R,S-cis-Permethrin) 1.96e-06 ± 1e-08 M, kcat/Km(1-R,S-cis-Permethrin) 8000 M^-1 s^-1

Reaction: H2O + 1-R,S-cis-Permethrin <-> 1-R,S-cis-Dichlorochrysanthemic acid + 3-Phenoxybenzyl alcohol (SABIO-RK)
MetaNetX Reaction: MNXR129353